Caption: Androgen actions via intracellular androgen receptor mediated pathways. Testosterone (T) can be converted to dihydrotestosterone (DHT) by the 5αR enzyme. 1) In the classical pathway, androgen freely passes through the membrane bi-layer and binds cytoplasmic androgen receptor (AR). Bound AR translocates to the nucleus, binds to a DNA response element on a promoter of an androgen responsive gene and stimulates transcription. 2) Bound AR interacts with the SH3 domain of the tyrosine kinase c-Src to activate the MAPK pathway and influence AR-mediated transcription via phosphorylation of coactivator/receptor complexes. 3) Androgen bound to steroid hormone binding globulin (SHBG) can activate SHBG receptor (SHBGR) and lead to an increase in PKA activity. PKA may influence AR-mediated transcription via alteration of phosphorylation status of AR and AR coregulators. Abbreviations: T = testosterone, DHT = dihydrotestosterone, 5αR = 5 alpha reductase enzyme, AR = androgen receptor, PKA = protein kinase A, GP = g-protein, SH2 = Src homology domain 2, SH3 = Src homology domain 3, PTK = protein tyrosine kinase, MAPK = mitogen-activated protein kinase, SHBGR = steroid hormone binding globulin receptor, cAMP = cyclic adenosine monophosphate.
Paper: Non-genomic Actions of Androgens. C. D. Foradori, et al. Front Neuroendocrinol. ;29(2):169-181. PMC2386261, F1
Pathway figure: Androgen actions via intracellular androgen receptor mediated pathways
